Reaction: Palustradiene <=> Palustradienol
KEGG reaction R09108

Equation
Palustradiene <=> Palustradienol

Compounds
- Palustradiene (C11881, C20H32)
- Palustradienol (C18219, C20H32O)

Substrate-product pairs
- Palustradiene / Palustradienol (RC00257)

Pathways
- Diterpenoid biosynthesis (map00904)
- Biosynthesis of secondary metabolites (map01110)

Enzymes
- (EC 1.14.13.-)

Comment
- incomplete reaction
